# pectic polysaccharide degradation locus of Bacteroides ovatus strain ATCC 8483 (PUL0789)

Experimentally studied polysaccharide utilization locus (dbCAN-PUL).
Substrate: pectic polysaccharide
Direction: degradation
Organism: Bacteroides ovatus strain ATCC 8483
Genome: NZ_CP012938.1, 6454296-6471913
Loci: Bovatus_RS24435-Bovatus_RS24475 (Bovatus_04989-Bovatus_04997)
Evidence: RNA-seq, reducing-sugar assay, growth assay
PMID: 39892338
CAZyme families: CBM6,GH28
Paper: In vitro fermentation of a purified fraction of polysaccharides from the root of Brassica rapa L. by human gut microbiota and its interaction with Bacteroides ovatus. 39892338, Food Chem. 2025 May 1;473:143109. doi: 10.1016/j.foodchem.2025.143109. Epub 2025 Jan 27.

In this study, the physicochemical properties, in vitro fermentation, and interaction with Bacteroides ovatus of a purified fraction of polysaccharides from the root of Brassica rapa (BRP2-2) were investigated. It was demonstrated with an in vitro anaerobic fermentation model that BRP2-2 significantly increased (p < 0.05) the relative abundance of Bacteroides spp. After 24 h incubation of BRP2-2 with Bacteroides ovatus alone, 10.24 +/- 0.69, 8.76 +/- 0.48 and 3.37 +/- 0.26 mM of acetate, propionate and isovalerate were produced, respectively. Moreover, transcriptome analysis of B. ovatus showed that 143 genes were up-regulated by BRP2-2, including five discrete polysaccharide utilization loci and two carbohydrate-active enzyme clusters. Based on the annotation of carbohydrate enzyme function, we speculate that BRP2-2 is a pectic polysaccharide containing homogalacturonan, rhamnogalacturonan I and rhamnogalacturonan II domains. These results suggested that BRP2-2 was degraded by B. ovatus, which produced metabolites with beneficial effects on host health.

Genes in order:

Bovatus_RS24435, 1-1413 (+): CAZyme, GH28
Bovatus_RS24440, 1861-3774 (+): CAZyme, CBM6
Bovatus_RS24445, 3834-7910 (+): transcription factor, HTH_AraC,DBD-SUPERFAMILY + 0036286,DBD-SUPERFAMILY + 0035607
Bovatus_RS24450, 8025-8399 (+): hypothetical protein
Bovatus_RS24455, 8637-9167 (+): signal transduction protein, Sigma70_r2,Sigma70_r4_2
Bovatus_RS24460, 9221-12469 (+): transporter, TC 1.B.14.6.1
Bovatus_RS24465, 12503-14299 (+): RagB/SusD family nutrient uptake outer membrane protein
Bovatus_RS24470, 14336-15529 (+): DUF5013 domain-containing protein
Bovatus_RS24475, 15579-17618 (+): IPT/TIG domain-containing protein